Reaction: H2O + 2-Aminobenzoyl-KPRFSKQ-N-(2,4-dinitrophenyl)ethylenediamine <-> 2-Aminobenzoyl-KPR + FSKQ-N-(2,4-dinitrophenyl)ethylenediamine (SABIO-RK)

Trypanosoma cruzi: cruzipain (EC 3.4.22.51).
  2-Aminobenzoyl-KPRFSKQ-N-(2,4-dinitrophenyl)ethylenediamine + H2O => 2-Aminobenzoyl-KPR + FSKQ-N-(2,4-dinitrophenyl)ethylenediamine; rate law Michaelis-Menten; recombinant; pH 6.5, 30 °C; kcat 0.5 s^-1, Km(2-Aminobenzoyl-KPRFSKQ-N-(2,4-dinitrophenyl)ethylenediamine) 1.17e-05 M, kcat/Km(2-Aminobenzoyl-KPRFSKQ-N-(2,4-dinitrophenyl)ethylenediamine) 4.3e+04 M^-1 s^-1